MFS transporter, SP family, solute carrier family 2 (facilitated glucose transporter), member 9
KEGG ortholog K08146
Symbol: SLC2A9, GLUT9

## Diseases
* Renal hypouricemia (H00948)
* Gout (H01532)

## Functional classification
* KEGG Orthology (KO) > Brite Hierarchies > Protein families: signaling and cellular processes > Transporters
* Transporters > Solute carrier family (SLC) > SLC2: Facilitative GLUT transporter
* Transporters > Major facilitator superfamily (MFS) > Sugar transporters > Sugar porter (SP) family

## Genes in model organisms
* Homo sapiens (human): SLC2A9
* Mus musculus (house mouse): Slc2a9
* Rattus norvegicus (rat): Slc2a9
* Danio rerio (zebrafish): slc2a15a, slc2a15b, slc2a9l2

## Cross-references
* GO: 0005351
* TC: 2.A.1.1.47

## References
* Witkowska K et al. Human SLC2A9a and SLC2A9b isoforms mediate electrogenic transport of urate with different characteristics in the presence of hexoses. Am J Physiol Renal Physiol 303:F527-39 (2012) doi:10.1152/ajprenal.00134.2012
* Zhao FQ and Keating AF. Functional properties and genomics of glucose transporters. Curr Genomics 8:113-28 (2007) doi:10.2174/138920207780368187
